Kinetic measurements of one enzymatic reaction
Mus musculus: selenocysteine lyase (EC 4.4.1.16), Scly (Q9JLI6). Source: cDNA cloning, purification, and characterization of mouse liver selenocysteine lyase. Candidate for selenium delivery protein in selenoprotein synthesis (PMID 10692412).
  forward direction; tissue liver; cofactor Pyridoxal phosphate; recombinant; pH 9; Vmax 7.5e-06 mol s^-1 g^-1, kcat/Km(3-Sulfino-L-alanine) 41 M^-1 s^-1, Km(3-Sulfino-L-alanine) 0.0086 M, kcat 0.35 s^-1

Reaction: Reduced acceptor + 3-Sulfino-L-alanine <-> L-Alanine + SO2 + Acceptor (SABIO-RK)